5alpha-androstane-3alpha,17beta-diol (Homo sapiens): relations recorded in HumanCyc
These relations were computed from reaction records, so a cited paper may support only one of the underlying steps.

5alpha-androstane-3alpha,17beta-diol is produced from 17beta-hydroxy-5alpha-androstan-3-one [PMID 10487690, 11134149].
5alpha-androstane-3alpha,17beta-diol is used to produce 17beta-hydroxy-5alpha-androstan-3-one [PMID 10487690, 11134149].